Kinetic measurements of one enzymatic reaction
Staphylococcus aureus: phospho-N-acetylmuramoyl-pentapeptide-transferase (EC 2.7.8.13), mraY (Q5HGP9). Source: On the specificity of phospho-N-acetylmuramyl-pentapeptide translocase. The peptide subunit of uridine diphosphate-N-actylmuramyl-pentapeptide (PMID 4208473).
  - forward direction; rate law Michaelis-Menten; pH 7.8, 25 °C; Km(UDP-N-acetylmuramoyl-L-alanyl-D-glutamyl-L-lysyl-D-alanyl-glycine) 8.3e-05 M, Vmax 2.833e-12 mol/s, concentration(UDP-N-acetylmuramoyl-L-alanyl-D-glutamyl-L-lysyl-D-alanyl-glycine) 5e-06 to 0.0002 M

Reaction: Undecaprenyl phosphate + UDP-N-acetylmuramoyl-L-alanyl-D-glutamyl-L-lysyl-D-alanyl-glycine <-> UMP + Undecaprenyl-diphospho-N-acetylmuramoyl-L-alanyl-D-glutamyl-L-lysyl-D-alanyl-glycine (SABIO-RK)